Curated chemical-gene interactions, Comparative Toxicogenomics Database
Organism: Homo sapiens

The compound results in decreased activity of protein:
- PON1 (PMID 16880604)

Compound: clindamycin phosphate (MeSH C007084)
